MNXR200868: reaction in the MetaNetX namespace

Reaction: (2E,4E,8E)-10-(4-hydroxy-6-methoxy-7-methyl-3-oxo-1,3-dihydro-2-benzofuran-5-yl)-4,8-dimethyldeca-2,4,8-trienoyl-CoA + H2O = (4E,8E)-10-(4-hydroxy-6-methoxy-7-methyl-3-oxo-1,3-dihydro-2-benzofuran-5-yl)-(3R)-hydroxy-4,8-dimethyldeca-4,8-dienoyl-CoA
Mass and charge balanced.

The same reaction in each source database:
- Rhea 67216: (4E,8E)-10-(4-hydroxy-6-methoxy-7-methyl-3-oxo-1,3-dihydro-2-benzofuran-5-yl)-(3R)-hydroxy-4,8-dimethyldeca-4,8-dienoyl-CoA = (2E,4E,8E)-10-(4-hydroxy-6-methoxy-7-methyl-3-oxo-1,3-dihydro-2-benzofuran-5-yl)-4,8-dimethyldeca-2,4,8-trienoyl-CoA + H2O
